Enzyme class EC 1.20.98.-: Oxidoreductases > Acting on phosphorus or arsenic in donors > With other, known acceptors

Members:

- EC 1.20.98.1: Transferred entry: 1.20.9.1 (arsenate reductase (azurin))
